Purine Catabolism in an organism that the file does not name
Subsystem of OptFlux repository model iSR432, a genome-scale metabolic model of an organism that the file does not name. It holds 5 reactions.

1. purine-nucleosidephosphorylase(Inosine), EC 2.4.2.1
   Inosine + Phosphate <-> Hypoxanthine + Alpha-D-Ribose 1-phosphate  (cytosol)

2. purine-nucleosidephosphorylase(Deoxyinosine), EC 2.4.2.1
   Deoxyinosine + Phosphate <-> 2-Deoxy-D-ribose 1-phosphate + Hypoxanthine  (cytosol)

3. purine-nucleosidephosphorylase(Deoxyguanosine), EC 2.4.2.1
   Deoxyguanosine + Phosphate <-> 2-Deoxy-D-ribose 1-phosphate + Guanine  (cytosol)

4. guaninedeaminase, EC 3.5.4.3
   Guanine + H+ + H2O -> Ammonium + Xanthine  (cytosol)

5. purine-nucleosidephosphorylase(Guanosine), EC 2.4.2.1
   Guanosine + Phosphate <-> Guanine + Alpha-D-Ribose 1-phosphate  (cytosol)